# CELE_Y39E4B.7, Protein Y39E4B.7 (Caenorhabditis elegans)

Lipid-related gene in the LIPID MAPS Proteome Database (LMP008529). Gene ID 176731. UniProt Q9U2K0.

Synonyms: CELE_Y39E4B.7
Catalytic Activity: Palmitoyl-CoA + [protein]-L-cysteine = [protein]-S-palmitoyl-L-cysteine + CoA.
Similarity: Belongs to the DHHC palmitoyltransferase family.
Similarity: Contains 1 DHHC-type zinc finger.
Similarity: Contains DHHC-type zinc finger.
GO function: protein-cysteine S-palmitoyltransferase activity (IEA); zinc ion binding (IEA)
GO component: integral component of membrane (IEA)
Domains: Zinc finger, DHHC-type, palmitoyltransferase